Curated chemical-gene interactions, Comparative Toxicogenomics Database
Organism: organism not stated

Interactions in context:
- EDNRB protein affects the secretion of the compound (PMID 11067800)
- KNG1 affects the secretion of the compound (PMID 16514058)
- KNG1 results in increased chemical synthesis of the compound (PMID 2128375)
- the compound binds to and affects the activity of PTGIR protein (PMID 16373414)

Effects on cell and tissue processes:
- the compound results in decreased cell death, in Kidney Tubules, Proximal, Epithelial Cells, Cells, Cultured (PMID 1474766)

Compound: Epoprostenol (MeSH D011464)
